diphosphoric acid
Rattus norvegicus, Comparative Toxicogenomics Database, MeSH C107241

Interactions in context:
- diphosphoric acid affects the folding of [Tetrachlorodibenzodioxin binds to AHR protein] (PMID 1848756)

Effects on cell and tissue processes:
- diphosphoric acid results in increased negative regulation of cell population proliferation, in Lymphocytes, Cells, Cultured (PMID 30019796)
